MNXR194502: reaction in the MetaNetX namespace

Reaction: 2 oxidized [2Fe-2S]-[ferredoxin] (MNXM1089881) + formaldehyde (MNXM1364673) + 3-(3,4-dichlorophenyl)-1-methylurea (MNXM155515) + H2O (WATER) = 2 reduced [2Fe-2S]-[ferredoxin] (MNXM1089882) + diuron (MNXM724616) + O2 (MNXM735438)
Not balanced or not checked.

The same reaction in each source database:
- Rhea 65788: diuron + 2 reduced [2Fe-2S]-[ferredoxin] + O2 + 2 H(+) = 3-(3,4-dichlorophenyl)-1-methylurea + formaldehyde + 2 oxidized [2Fe-2S]-[ferredoxin] + H2O
